Caption: One pathway for ammonium (green boxes) assimilation is the amination of the tricarboxylic acid (TCA) cycle intermediate 2-ketoglutarate by GDH to form glutamate (blue arrow). A second pathway requires joint action of GS and GOGAT, which first aminate glutamate to form glutamine (GS), which donates one amine to 2-ketoglutarate (GOGAT) to form two glutamate molecules, which further provide amines (green circles) for biosynthesis of amino acids and other nitrogenous compounds (pink arrows). Growth of the glutamate auxotrophic (glut-aux) strain deleted in GDH and GOGAT (red crosses) by a supplemented amine source is possible via the following mechanisms. The amine donor either (I) replaces glutamate as an amine source for the production of amino acids and nitrogenous compounds, (II) donates an amine to 2-ketoglutarate to form glutamate, (III) is converted to an intermediate donating an amine to 2-ketoglutarate, or (IV) is metabolically converted into glutamate. Green arrows indicate these cases.
Paper: On the flexibility of the cellular amination network in E coli. Helena Schulz-Mirbach, et al. eLife. 2022;11:e77492. PMC9436414, F1
Pathway figure: Canonical ammonium assimilation via glutamate dehydrogenase (GDH) (blue arrow) or glutamine synthetase (GS) and glutamine 2-ketoglutarate aminotransferase (GOGAT) (pink arrows)
